Altered, Protein Production leads to Increased, Proliferation (Endothelial cells)
Key event relationship 1303, AOP-Wiki
Upstream event: Altered, Protein Production
Downstream event: Increased, Proliferation (Endothelial cells)

Part of:
- Estrogen receptor activation leading to breast cancer (AOP 200)